Pathway: UMP biosynthesis via salvage pathway
Organism: Streptococcus pneumoniae (strain CGSP14)

Class: Pyrimidine metabolism

Sub-pathway: UMP from uridine
Step 1 of 1: Uridine kinase, gene udk (SPCG_1092), UniProt B2IPS2, EC 2.7.1.48
  uridine + ATP = UMP + ADP + H(+) [RHEA:16825]
  cytidine + ATP = CMP + ADP + H(+) [RHEA:24674]
  Location: Cytoplasm
  Evidence for the pathway: by sequence model
